MNXR205312: reaction in the MetaNetX namespace

Reaction: 3Alpha,7Alpha-Dihydroxy-5Beta-Cholestan-27-Al (MNXM1560364) + H(+) (MNXM1) + NADPH (MNXM738702) = 5Beta-Cholestan-3Alpha,7Alpha,12Alpha,24(S),27-Pentol (MNXM1560531) + NADP(+) (MNXM5)
Mass and charge balanced.

The same reaction in each source database:
- VMH HMR_1748: Nicotinamide adenine dinucleotide phosphate + 5Beta-Cholestan-3Alpha,7Alpha,12Alpha,24(S),27-Pentol => h + Nicotinamide adenine dinucleotide phosphate - reduced + 3Alpha,7Alpha,12Alpha,24-Tetrahydroxy-5Beta-Cholestan-26-Al
